Dysfunctions Associated with Methylation, MicroRNA Expression and Gene Expression in Lung Cancer
Dysfunctions Associated with Methylation, MicroRNA Expression and Gene Expression in Lung Cancer. Tao Huang, et al. PLoS One. 2012;7(8):e43441. PMC3422260, Figure 4

The green nodes denote high frequency microRNAs. The red nodes denote high frequency genes in both methylation and mRNA dysfunctional sets. The yellow nodes indicate high frequency genes in mRNA dysfunctional sets only. There is no specific high frequency gene in methylation dysfunctional sets. The white nodes indicate non-high frequency genes. The black edges show interactions from the KEGG pathway “hsa05223 Non-small cell lung cancer”. The green edges show regulation by high frequency microRNAs on their target genes.

Possible Homo sapiens genes, matched automatically to the figure's text: BAD, MAPK9, HRAS
